kaempferide
Homo sapiens, Comparative Toxicogenomics Database, MeSH C449720

Kaempferide results in decreased expression of mRNA:
- SLC2A1 (PMID 21865046)

Kaempferide results in increased expression of mRNA:
- VEGFA (PMID 21865046)

Interactions in context:
- kaempferide inhibits the reaction [ABCB1 protein results in decreased uptake of Daunorubicin] (PMID 34217736)
- kaempferide inhibits the reaction [Elacridar inhibits the reaction [ABCB1 protein results in decreased uptake of Daunorubicin]] (PMID 34217736)
- kaempferide binds to and affects the folding of SOD1 protein mutant form (PMID 30260512)
